Glutamate Metabolism in Escherichia coli W
Subsystem of iWFL_1372, a genome-scale metabolic model of Escherichia coli W. It holds 5 reactions and 9 genes.

reaction | equation | compartment | EC | gene rule | PMID
GLUNpp: Glutaminase | L-Glutamine + H2O => L-Glutamate + Ammonium | periplasm | 6.3.5.2, 4.3.3.6, 6.3.5.5, 1.4.7.1, 6.3.5.4, 3.5.1.2, 6.3.4.2, 1.4.1.13, 3.5.1.38 | ansB | -
GLNS: Glutamine synthetase | ATP + L-Glutamate + Ammonium => ADP + L-Glutamine + H+ + Phosphate | cytosol | 6.3.1.2 | glnA or puuA | -
GLUN: Glutaminase | L-Glutamine + H2O => L-Glutamate + Ammonium | cytosol | 6.3.5.2, 4.3.3.6, 6.3.5.5, 1.4.7.1, 6.3.5.4, 3.5.1.2, 6.3.4.2, 1.4.1.13, 3.5.1.38 | pabB or ybaS or yneH | -
GLUDy: Glutamate dehydrogenase (NADP) | L-Glutamate + H2O + NADP+ <=> 2-Oxoglutarate + H+ + NADPH + Ammonium | cytosol | 1.4.1.13, 1.4.1.3, 1.4.1.4 | gdhA | -
GLUSy: Glutamate synthase (NADPH) | 2-Oxoglutarate + L-Glutamine + H+ + NADPH => 2 L-Glutamate + NADP+ | cytosol | 1.4.1.13 | gltB and gltD | -